XK
Organism: Homo sapiens
Source: UniProt family, family

Members (10):
1. XK, XKR3, XKR4, XKR5, XKR6, XKR7, XKR8, XKR9, XKRX, XKRY